Organism: Homo sapiens
Location: Membrane; Single-pass type II membrane protein (Probable)
General function: Involved in sugar binding
Specific function: Probable role in regulating adaptive and innate immune responses. Binds in a calcium-dependent manner to terminal galactose and N-acetylgalactosamine units, linked to serine or threonine. These sugar moieties are known as Tn-Ag and are expressed in a variety of carcinoma cells
Domains: Lectin_C (PF00059), Lectin_N (PF03954)

Associated metabolites:
Calcium

Gene Ontology:
Component: cell part; membrane
Function: binding; carbohydrate binding; sugar binding

References:
PMID 14702039, PMID 15489334, PMID 8598452

Protein: C-type lectin domain family 10 member A (gene CLEC10A, UniProt Q8IUN9, HMDBP07587, locus 17p13.1); also called C-type lectin superfamily member 14, CD301 antigen, Macrophage lectin 2